# MSMEG_4140 regulon

Organism: Mycobacterium sp. JLS
Source: RegPrecise 3
Regulator type: Transcription factor
Size: 2 genes in 2 operons
Method: comparative genomics reconstruction; positions are relative to the first gene's start codon

Regulated operons:
Operon pcaC
  Site: GGATTGGCCCAC-(12)-GAATTGAACCAT at -69 (score 9.1)
  pcaC (Mjls_5378): 4-carboxymuconolactone decarboxylase domain/alkylhydroperoxidase AhpD family core domain protein
Operon PF07883
  Site: TGATTGGCCCAC-(12)-GAAATGGACCGG at -70 (score 7.3)
  PF07883 (Mjls_4486): Cupin 2, conserved barrel domain protein

Biological process: Metabolite transport
Regulator family: GntR/MocR
Regulator locus tag: Mjls_5379
Regulog: MSMEG_4140 - Mycobacteriaceae
